Organism: Cereibacter sphaeroides (strain ATCC 17025 / ATH 2.4.3) (Rhodobacter sphaeroides)

Sub-pathway: 7,8-dihydroneopterin triphosphate from GTP
Step 1 of 1: GTP cyclohydrolase FolE2, gene folE2 (Rsph17025_0639), UniProt A4WQ81, EC 3.5.4.16
  GTP + H2O = 7,8-dihydroneopterin 3'-triphosphate + formate + H(+) [RHEA:17473]
  Evidence for the pathway: by sequence model

Pathway: 7,8-dihydroneopterin triphosphate biosynthesis (cofactor biosynthesis) in Cereibacter sphaeroides (strain ATCC 17025 / ATH 2.4.3) (Rhodobacter sphaeroides).
